Schematic model of the neuronal reflex controlling the intestinal secretion and alteration by enterotoxins
Bacterial Toxins and the Nervous System: Neurotoxins and Multipotential Toxins Interacting with Neuronal Cells. Michel R. Popoff, et al. Toxins (Basel). 2010 Apr;2(4):683-737. PMC3153206, Figure 3

.Schematic model of the neuronal reflex controlling the intestinal secretion and alteration by enterotoxins. Cholera toxin (CT) triggers the release of serotonin (5-HT) from enterochromaffin cells, mainly located in intestinal crypts, which stimulates enterocyte secretion through 5-HT2 receptors and activates afferent sensory neurons through 5-HT3, 5-HT4 receptors. The neuronal signal is relayed through the submucosal and myenteric plexuses leading to activation of secretomotor neurons including acetylcholine (ACh) and vaso-intestinal peptide (VIP) neurons. ACh stimulates M2 receptors on enterocytes and VIP recognizes specific enterocyte receptors. The neuronal-dependent intestinal secretion is negatively regulated by noradrenergic and enkephalinergic neurons. C. difficile ToxA stimulates primary sensory neurons leading to the release of substance P (SP) and calcitonin gene-related protein (CGRP) and subsequently causing intestinal secretion and inflammation. ToxA first interacts with intestinal epithelial cells causing actin cytoskeleton alteration and release of cytokines, which are probably the stimulators of primary sensory neurons. In addition, ToxA attenuates the inhibitory response of noradrenergic and enkephalinergic neurons. The precise ToxA pathway permitting its interaction with the enteric nervous system is not yet known.

Automatic matches of the figure's words to Homo sapiens gene names (unchecked): S100A12, VIP, FGFR3
